# JAK1

Organism: Rattus norvegicus
Source: iPTMnet
Note: the organism is that of the substrates

Substrates (phosphorylation sites) (1):
- Sh2b1 (SH2B adaptor protein 1): Y439 (UniProt); Y494 (UniProt); PMID 12551917
